Fluorobenzoate degradation (SABIO-RK pathway)
Class: Xenobiotics Biodegradation and Metabolism

1. 2 H2O + 3,5-Dibromo-4-hydroxybenzonitrile <-> NH3 + 3,5-Dibromo-4-hydroxybenzoate
2. NADP+ + HCl + 4-Chlorobenzoyl-CoA <-> H+ + NADPH + 2,4-Dichlorobenzoyl-CoA
3. H2O + 4-Fluoromuconolactone <-> 2-Maleylacetate + HF
   carboxymethylenebutenolidase (EC 3.1.1.45): Pseudomonas reinekei
4. ATP + Coenzyme A + 4-Chlorobenzoate <-> Diphosphate + AMP + 4-Chlorobenzoyl-CoA
   4-chlorobenzoate---CoA ligase (EC 6.2.1.33): Pseudomonas sp. A5JTM6
   activators (+): Mg2+
5. ATP + Coenzyme A + 2,4-Dichlorobenzoate <-> Diphosphate + AMP + 2,4-Dichlorobenzoyl-CoA
6. H2O + 4-Chlorobenzoyl-CoA <-> Cl- + 4-Hydroxybenzoyl-CoA
   4-chlorobenzoyl-CoA dehalogenase (EC 3.8.1.7): Pseudomonas reinekei A5JTM5; Pseudomonas sp. A5JTM5